SND1: pathway-derived functional interactions
Reactome functional interaction network. Organism: Homo sapiens.

- SND1 is functionally linked, without direction, to [same complex, shared input] MAP2K1, MAP2K2, MAPK1, MAPK3, MARK3, MYB, PIM1.
- SND1 is functionally linked, without direction, to [same reaction] CEBPA, CEBPB, CEBPD, SMARCA2.
- SND1 is inhibited by (-) [inhibition, same complex, shared input] KSR1.
- SND1 is inhibited by (-) [inhibition, shared input] BRAF.
- SND1 is inhibited by (-) [inhibition] HRAS, KRAS, NRAS, PEBP1, RAF1, YWHAB.